Organism: Pseudomonas aeruginosa PAO1
Location: Cell inner membrane; Multi-pass membrane protein
General function: Involved in transporter activity
Specific function: Part of the binding-protein-dependent transport system for aspartate/glutamate; probably responsible for the translocation of the substrate across the membrane

Gene Ontology
Component: cell part; integral to membrane; intrinsic to membrane; membrane; membrane part
Function: transporter activity
Process: establishment of localization; transport

Protein: Glutamate/aspartate transport system permease protein gltK (gltK, PA1340)